anthracene
Mus musculus, Comparative Toxicogenomics Database, MeSH C034020

Anthracene results in increased activity of protein:
- Cyp1a2 (PMID 8001243)

Interactions in context:
- [acenaphthylene co-treated with acenaphthene co-treated with dibenzofuran co-treated with fluorene co-treated with phenanthrene co-treated with anthracene] results in increased expression of CYP1A2 mRNA (PMID 7750161)

Effects on cell and tissue processes:
- anthracene results in decreased gap junction channel activity, in Leydig Cells (PMID 30668803)
